MNXR196265: (+)-delta-selinene synthase

Reaction: diphosphate (MNXM11) + 3 H(+) (MNXM1) + (+)-delta-selinene (MNXM3258) = farnesyl diphosphate (MNXM1363834)
Mass and charge balanced.
Compounds:
- diphosphate (MNXM11; chebi:33019), HO7P2, charge -3, SMILES [H]OP(=O)([O-])OP(=O)([O-])[O-]
- H(+) (MNXM1; mnx:PROTON), H, charge 1, SMILES [H+]
- (+)-delta-selinene (MNXM3258; chebi:49279), C15H24, charge 0, SMILES CC1=C2C=C(C(C)C)CC[C@@]2(C)CCC1
- farnesyl diphosphate (MNXM1363834; chebi:50277), C15H28O7P2, charge 0, SMILES CC(C)=CCCC(C)=CCCC(C)=CCOP(=O)(O)OP(=O)(O)O
EC numbers: 4.2.3.76 ((+)-delta-selinene synthase)

The same reaction in each source database:
- SABIO-RK 15509: trans,trans-Farnesyl diphosphate = Diphosphate + delta-Selinene
